A KEGG ortholog group

Pathways:
- Vibrio cholerae infection (map05110)

Modules:
- Vibrio cholerae pathogenicity signature, cholera toxins (M00850)

Functional classification:
- KEGG Orthology (KO) > Brite Hierarchies > Protein families: genetic information processing > Chaperones and folding catalysts
- KEGG Orthology (KO) > Brite Hierarchies > Protein families: signaling and cellular processes > Transporters
- KEGG Orthology (KO) > Brite Hierarchies > Protein families: signaling and cellular processes > Bacterial toxins
- KEGG Orthology (KO) > Brite Hierarchies > Protein families: signaling and cellular processes > Lectins
- Chaperones and folding catalysts > Intramolecular chaperones > Others
- Transporters > Other transporters > Pores ion channels
- Bacterial toxins > Type II toxins: Membrane damaging toxins > Pore-forming toxins, Beta-pore-forming/Cholesterol-dependent
- Lectins > R-type lectins

Name of this ortholog: hemolysin
KEGG ortholog K10948
Symbol: hlyA

Cross-references:
- TC: 1.C.14.1

References:
- Olson R and Gouaux E. Crystal structure of the Vibrio cholerae cytolysin (VCC) pro-toxin and its assembly into a heptameric transmembrane pore. J Mol Biol 350:997-1016 (2005) doi:10.1016/j.jmb.2005.05.045
